Organism: Rattus norvegicus
Source: PhosphoSitePlus kinase-substrate dataset
Notation: residue and position, then seven residues on each side, with modifiable residues in lower case

Substrates (1):
- Pam (peptidylglycine alpha-amidating monooxygenase): S949 DRVstEGsDQEKDED (in vivo and in vitro)

Kinase: Uhmk1 (U2AF homology motif kinase 1)
